SLC49A3 (Homo sapiens): relations recorded in Comparative Toxicogenomics Database

SLC49A3 is affected by 4,4'-sulfonyldiphenol [PMID 31601247]; Arsenic [PMID 25304211]; Resveratrol [PMID 23557933]; benzo[a]pyrene [PMID 30157460]; bisphenol F [PMID 31601247]; cadmium dichloride [PMID 21457566]; cisplatin [PMID 27392435]; fulvestrant [PMID 31601247]; sodium arsenite [PMID 29301061]; valproic acid [PMID 29154799].